MNXR148004: 19-oxotestosterone,NADPH---hemoprotein reductase:oxygen oxidoreductase (aromatizing, formate-forming)

Reaction: 19-oxotestosterone + [Reduced NADPH---hemoprotein reductase] + O2 = formate + [Oxidized NADPH---hemoprotein reductase] + 17beta-estradiol + H2O
Not balanced or not checked.
Compounds:
- 19-oxotestosterone (MNXM3143; chebi:75308), C19H26O3, charge 0, SMILES C[C@]12CC[C@H]3[C@@H](CCC4=CC(=O)CC[C@@]43C=O)[C@@H]1CC[C@@H]2O
- [Reduced NADPH---hemoprotein reductase] (MNXM728239; keggC:C03024)
- O2 (MNXM735438; chebi:15379), O2, charge 0, SMILES O=O
- formate (MNXM39; chebi:15740), CHO2, charge -1, SMILES [H]C(=O)[O-]
- [Oxidized NADPH---hemoprotein reductase] (MNXM729103; keggC:C03161)
- 17beta-estradiol (MNXM733896; chebi:16469), C18H24O2, charge 0, SMILES C[C@]12CC[C@@H]3C4=CC=C(O)C=C4CC[C@H]3[C@@H]1CC[C@@H]2O
- H2O (WATER; mnx:WATER), H2O, charge 0, SMILES [H]O[H]
EC numbers: 1.14.14.14 (aromatase)

The same reaction in each source database:
- KEGG R03087 (19-oxotestosterone,NADPH---hemoprotein reductase:oxygen oxidoreductase (aromatizing, formate-forming)): 19-Oxotestosterone + Oxygen + [Reduced NADPH---hemoprotein reductase] <=> Estradiol-17beta + Formate + [Oxidized NADPH---hemoprotein reductase] + H2O
